Ortholog: (13S,14R)-13-O-acetyl-1-hydroxy-N-methylcanadine 8-hydroxylase
KEGG ortholog K22096
Symbol: CYP82X1
EC: 1.14.14.167

## Reactions catalysed
(13S,14R)-13-O-Acetyl-1-hydroxy-cis-N-methylcanadine + [Reduced NADPH---hemoprotein reductase] + Oxygen <=> (13S,14R)-13-O-Acetyl-1,8-dihydroxy-cis-N-methylcanadine + [Oxidized NADPH---hemoprotein reductase] + H2O (R11690)

## Pathways
Isoquinoline alkaloid biosynthesis (map00950)
Metabolic pathways (map01100)
Biosynthesis of secondary metabolites (map01110)

## Modules
Noscapine biosynthesis, (S)-reticuline => noscapine (M00946)

## Functional classification
KEGG Orthology (KO) > Brite Hierarchies > Protein families: metabolism > Cytochrome P450
Enzymes > 1. Oxidoreductases > 1.14  Acting on paired donors, with incorporation or reduction of molecular oxygen > 1.14.14  With reduced flavin or flavoprotein as one donor, and incorporation of one atom of oxygen into the other donor > 1.14.14.167  (13S,14R)-13-O-acetyl-1-hydroxy-N-methylcanadine 8-hydroxylase
Cytochrome P450 > Cytochrome P450, plant type > CYP82 family

## References
Winzer T et al. A Papaver somniferum 10-gene cluster for synthesis of the anticancer alkaloid noscapine. Science 336:1704-8 (2012) doi:10.1126/science.1220757
Dang TT et al. Acetylation serves as a protective group in noscapine biosynthesis in opium poppy. Nat Chem Biol 11:104-6 (2015) doi:10.1038/nchembio.1717
